RHEA:12320: 1,2-dihydrovomilenine 19,20-reductase

Enzyme classification: EC 1.3.1.73, 1,2-dihydrovomilenine 19,20-reductase
Equation: 17-O-acetylnorajmaline + NADP(+) = (2R)-1,2-dihydrovomilenine + NADPH + 2 H(+)
Left side:
- 17-O-acetylnorajmaline [17-O-acetylnorajmaline(1+)]: CHEBI:77725; formula C21H27N2O3, charge 1; SMILES CC[C@H]1[C@@H]2C[C@H]3[C@@H]4Nc5ccccc5[C@]45C[C@@H](C2[C@H]5OC(C)=O)[NH+]3[C@@H]1O
- NADP(+) [NADP(3−)]: CHEBI:58349; formula C21H25N7O17P3, charge -3; SMILES NC(=O)c1ccc[n+]([C@@H]2O[C@H](COP(=O)([O-])OP(=O)([O-])OC[C@H]3O[C@@H](n4cnc5c(N)ncnc54)[C@H](OP(=O)([O-])[O-])[C@@H]3O)[C@@H](O)[C@H]2O)c1
Right side:
- (2R)-1,2-dihydrovomilenine [1,2-dihydrovomilenine]: CHEBI:17372; formula C21H24N2O3, charge 0; SMILES C/C=C1/[C@@H](O)N2[C@H]3C[C@@]45c6ccccc6N[C@H]4[C@@H]2C[C@@H]1C3[C@H]5OC(C)=O
- NADPH [NADPH(4−)]: CHEBI:57783; formula C21H26N7O17P3, charge -4; SMILES NC(=O)C1=CN([C@@H]2O[C@H](COP(=O)([O-])OP(=O)([O-])OC[C@H]3O[C@@H](n4cnc5c(N)ncnc54)[C@H](OP(=O)([O-])[O-])[C@@H]3O)[C@@H](O)[C@H]2O)C=CC1
- 2 x H(+) [hydron]: CHEBI:15378; formula H, charge 1; SMILES [H+]
Reaction SMILES (left to right): [H][C@@]12NC3=C(C=CC=C3)[C@]13C[C@H]1C([C@H]4C[C@]2([H])[NH+]1[C@H](O)[C@H]4CC)[C@H]3OC(C)=O.NC(=O)C1=CC=C[N+]([C@@H]2O[C@H](COP(=O)([O-])OP(=O)([O-])OC[C@H]3O[C@@H](N4C=NC5=C4N=CN=C5N)[C@H](OP(=O)([O-])[O-])[C@@H]3O)[C@@H](O)[C@H]2O)=C1>>[H][C@@]12NC3=CC=CC=C3[C@]13C[C@H]1C([C@H]3OC(C)=O)[C@@]3([H])C[C@]2([H])N1[C@H](O)/C3=C/C.NC(=O)C1=CN([C@@H]2O[C@H](COP(=O)([O-])OP(=O)([O-])OC[C@H]3O[C@@H](N4C=NC5=C4N=CN=C5N)[C@H](OP(=O)([O-])[O-])[C@@H]3O)[C@@H](O)[C@H]2O)C=CC1.[H+].[H+]
Status: approved, chemically balanced.
Gene Ontology function: GO:0050615 1,2-dihydrovomilenine reductase activity
Cross-references: MetaCyc 1.3.1.73-RXN; KEGG R05879

Enzymes curated in Swiss-Prot (2 proteins, 2 organisms):
- Rauvolfia serpentina (Serpentine wood) (Ophioxylon serpentinum): DHVR, 1,2-Dihydrovomilenine reductase (A0A0U3S9Q3; physiological direction right-to-left; experimental; PMID:12391554, PMID:38212296)
- Rauvolfia tetraphylla (Be still tree): DHVR, 1,2-Dihydrovomilenine reductase (A0A0U4BHM2; physiological direction right-to-left; by similarity)

Literature: PMID:12391554
